Category: FcR;IG
Organism: Homo sapiens
Source: Almen2009, classes

Members (9):
FCER2, FCGR1A, FCGR2A, FCGR2C, FCGRT, FCRL1, FCRL2, FCRL3, FCRL6